Organism: Dictyostelium discoideum
Source: Gene Ontology annotations (dictyBase)

Targets (1):
- erkB (Q54QB1), ERK subfamily protein kinase: target of phosphoprotein phosphatase activity, mutant phenotype, during or as part of chemotaxis to cAMP, PMID 18408056

Protein: mpl1
Regulator gene: DDB_G0269918, leucine-rich repeat-containing protein
